Regulon: ModE regulon
Species: Comamonas testosteroni KF-1
Database: RegPrecise 3
Biological process: Molybdenum homeostasis
Effector: Molybdate
Regulator family: ModE
Regulator locus tag: CtesDRAFT_2991
Regulog: ModE - Comamonadaceae
Regulator type: Transcription factor
Regulation mode: repressor (activator)
Size: 4 genes in 2 operons
Method: comparative genomics reconstruction; positions are relative to the first gene's start codon

Regulated operons:
Operon modA-modB-modC
  Site: CGCTATTCAAACAATGAATAGCG at -13 (score 7.3)
  modA (CtesDRAFT_2992): Molybdate ABC transporter, substrate-binding protein
  modB (CtesDRAFT_2993): Molybdate ABC transporter, permease protein
  modC (CtesDRAFT_2994): Molybdate ABC transporter, ATP-binding protein
Operon modE
  Site: CGCTATTCATTGTTTGAATAGCG at -89 (score 7.1)
  modE (CtesDRAFT_2991): Molybdate-responsive transcriptional regulator ModE
